Xaa-Pro aminopeptidase (EC 3.4.11.9): catalytic mechanism

Aminopeptidase P cleaves an Xaa-Pro bond at the N-terminal of a polypeptide (even a dipeptide or tripeptide), where Xaa can be any amino acid. This substrate specificity is important as many biologically active peptides have Xaa-Pro at the N-terminus. This protein is part of the peptidase M24B family.
Reference protein: Xaa-Pro aminopeptidase, pepP (P15034) of Escherichia coli (strain K12)
Reaction: Ala-Pro (CHEBI:73393) + water (CHEBI:15377) => L-alanine (CHEBI:16977) + L-proline (CHEBI:17203)

Catalytic residues:
- His244 (His243 in PDB 1a16 chain A, CATH 3.90.230.10): electrostatic stabiliser
- His351 (His350 in PDB 1a16 chain A, CATH 3.90.230.10): electrostatic stabiliser
- His362 (His361 in PDB 1a16 chain A, CATH 3.90.230.10): electrostatic stabiliser
- Glu384 (Glu383 in PDB 1a16 chain A, CATH 3.90.230.10): activator, metal ligand, proton shuttle (general acid/base)
- Asp261 (Asp260 in PDB 1a16 chain A, CATH 3.90.230.10): metal ligand, proton shuttle (general acid/base)
- Asp272 (Asp271 in PDB 1a16 chain A, CATH 3.90.230.10): metal ligand
- Glu407 (Glu406 in PDB 1a16 chain A, CATH 3.90.230.10): metal ligand
- His355 (His354 in PDB 1a16 chain A, CATH 3.90.230.10): metal ligand
- Arg405 (Arg404 in PDB 1a16 chain A, CATH 3.90.230.10): proton shuttle (general acid/base)
- Tyr388 (Tyr387 in PDB 1a16 chain A, CATH 3.90.230.10): proton shuttle (general acid/base)
- Asp39 (Asp38 in PDB 1a16 chain A, CATH 3.40.350.10): activator, electrostatic stabiliser

Mechanism proposal 1 (rating 3 of 3): A hydroxide ion complexed between two manganese (II) ions is the nucleophile for this reaction. It is further activated by a hydrogen bond to glutamate. The nucleophile attacks the carbonyl of the substrate, and the negatively charged tetrahedral intermediate is stabilised by an oxyanion hole. When the intermediate collapses the peptide bond is broken and the products (the C-terminal peptide and the N-terminal amino acid) are released. A solvent water molecule enters the active site to replace the original hydroxide ion.
Step 1. 
References: doi:10.1021/cr0101757; Kinetic and Crystallographic Analysis of MutantEscherichia coliAminopeptidase P: Insights into Substrate Recognition and the Mechanism of Catalysis† (PMID:16411772); Structure of a unique binuclear manganese cluster in arginase (PMID:8849731); Complexes of mutants of Escherichia coli aminopeptidase P and the tripeptide substrate ValProLeu (PMID:17983589); Tyrosine 387 and Arginine 404 Are Critical in the Hydrolytic Mechanism ofEscherichia coliAminopeptidase P† (PMID:16460001); Structure and mechanism of a proline-specific aminopeptidase from Escherichia coli (PMID:9520390); Structure ofEscherichia coliaminopeptidase P in complex with the inhibitor apstatin (PMID:15388923)
